sfmHF
Escherichia coli K-12 MG1655, RegulonDB 14.5

Location: 562336-563845, forward strand
Promoter sequences: the transcription start is the capital letter

Genes in order:
1. sfmH (b0533): putative fimbrial adhesin protein SfmH
2. sfmF (b0534): putative fimbrial protein SfmF

Transcription units:
- sfmH, sfmF. Weak evidence, PMID 19969540.
